One subsystem of Yilmaz2016 - Genome scale metabolic model - Caenorhabditis elegans (iCEL1273) (BioModels MODEL1604210000), a genome-scale metabolic model of Caenorhabditis elegans: 10 reactions and 11 genes.

1. L-selenocysteine selenide-lyase (L-alanine-forming)
   Pyridoxine 5'-phosphate + Selenocysteine <=> L-Alanine + H+ + Pyridoxal 5'-phosphate + Selenide  (cytosol)
   Genes: scly-1

2. Hydrogen selenide:NADP+ oxidoreductase
   Selenide + 3 NADP+ + 3 H2O <=> Selenite + 3 NADPH + 4 H+  (cytosol)
   Genes: trxr-1

3. ATP:selenide, water phosphotransferase
   ATP + H2O + Selenide => AMP + Phosphate + Selenophosphate  (cytosol)
   Genes: seld-1

4. selenophosphate:O-phospho-L-seryl-tRNA(Sec) selenium transferase
   Selenophosphate + O-Phosphoseryl-tRNA(Sec) <=> H+ + Diphosphate + L-Selenocysteinyl-tRNA(Sec)  (cytosol)
   Genes: secs-1

5. Selenoprotein synthesis (single aminoacid)
   2 GTP + 0.324 ATP + 2.324 H2O + L-Selenocysteinyl-tRNA(Sec) => 2 GDP + 0.324 ADP + 2.324 H+ + 2.324 Phosphate + tRNA(Sec)  (cytosol)
   Genes: trxr-1

6. S-adenosyl-L-methionine:hydrogen-selenide Se-methyltransferase
   S-Adenosyl-L-methionine + Selenide => S-Adenosyl-L-homocysteine + Methylselenol + H+  (cytosol)
   Genes: nsun-5 or mett-10

7. Selenomethionine methanethiol-lyase (deaminating)
   Selenomethionine + H2O <=> Methylselenol + Ammonium + 2-Oxobutanoate + H+  (cytosol)
   Genes: cbl-1 or cth-1 or cth-2

8. L-seryl-tRNA(Sec) kinase
   L-Seryl-tRNA(Sec) + ATP <=> O-Phosphoseryl-tRNA(Sec) + ADP  (cytosol)
   Genes: pstk-1

9. ATP:selenate adenylyltransferase
   ATP + Selenate + H+ => Diphosphate + Adenylylselenate  (cytosol)
   Genes: pps-1

Boundary reactions, cytosol, leaves the system: Methylselenol.

Genes: trxr-1, scly-1, seld-1, secs-1, pstk-1, nsun-5, mett-10, pps-1, cbl-1, cth-1, cth-2

Subsystem: Selenocompound metabolism